Kinase: CDKL2 (cyclin dependent kinase like 2)
Species: Homo sapiens
Database: PhosphoSitePlus kinase-substrate dataset
Notation: residue and position, then seven residues on each side, with modifiable residues in lower case

Substrates (1):
- MAP1S (microtubule associated protein 1S): S900 DrAsRPLsARsEPsE (in vivo)
